# VWA8
Organism: Homo sapiens
Identifier: A3KMH1
Protein name: von Willebrand factor A domain-containing protein 8

Regulation collected from pathway and interaction resources:
1. AR (Androgen receptor) regulates transcription of VWA8 [HTRIdb; PMID 20610535]
2. FOXP3 (Forkhead box protein P3) regulates transcription of VWA8 [HTRIdb; PMID 20554955]

Intercellular roles and location: intracellular